Organism: Homo sapiens
Category: Metabolite Pathway / Metabolic

Summary:
Phosphatidylcholines (PC) are a class of phospholipids that incorporate a phosphocholine headgroup into a diacylglycerol backbone. They are the most abundant phospholipid in eukaryotic cell membranes and has both structural and signalling roles. In eukaryotes, there exist two phosphatidylcholine biosynthesis pathways: the Kennedy pathway and the methylation pathway. The Kennedy pathway begins with the direct phosphorylation of free choline into phosphocholine followed by conversion into CDP-choline and subsequently phosphatidylcholine. It is the major synthesis route in animals. The methylation pathway involves the 3 successive methylations of phosphatidylethanolamine to form phosphatidylcholine. The first reaction of the Kennedy pathway involves the cytosol-localized enzyme choline/ethanolamine kinase catalyzing the conversion of choline into phosphocholine. Second, choline-phosphate cytidylyltransferase, localized to the endoplasmic reticulum membrane, catalyzes the conversion of phosphocholine to CDP-choline. Last, choline/ethanolaminephosphotransferase catalyzes phosphatidylcholine biosynthesis from CDP-choline. It requires either magnesium or manganese ions as cofactors. A parallel Kennedy pathway forms phosphatidylethanolamine from ethanolamine - the only difference being a different enzyme, ethanolamine-phosphate cytidylyltransferase, catalyzing the second step. Phosphatidylethanolamine is also synthesized from phosphatidylserine in the mitochondrial membrane by phosphatidylserine decarboxylase. Phosphatidylethanolamine funnels into the methylation pathway in which phosphatidylethanolamine N-methyltransferase (PEMT) then catalyzes three sequential N-methylation steps to convert phosphatidylethanolamine to phosphatidylcholine. PEMT uses S-adenosyl-L-methionine as a methyl donor.

Proteins:
Phosphatidylethanolamine N-methyltransferase (PEMT, Q9UBM1); Phosphatidylserine decarboxylase proenzyme (PISD, Q9UG56); Ethanolamine-phosphate cytidylyltransferase (PCYT2, Q99447); Choline/ethanolaminephosphotransferase 1 (CEPT1, Q9Y6K0); Choline kinase alpha (CHKA, P35790); Choline-phosphate cytidylyltransferase A (PCYT1A, P49585)

Metabolites:
Adenosine diphosphate; Adenosine triphosphate; CDP-Choline; CDP-Ethanolamine; Carbon dioxide; Choline; Cytidine monophosphate; Cytidine triphosphate; DG(11M5/11M5/0:0); Ethanolamine; Hydrogen Ion; O-Phosphoethanolamine; PC(11M5/11M5); PE(11M5/11M5); PE-NMe(11M5/11M5); PE-NMe2(11M5/11M5); PS(11M5/11M5); Phosphorylcholine; Pyrophosphate; S-Adenosylhomocysteine; S-Adenosylmethionine

Reactions:
1. Ethanolamine + Adenosine triphosphate => Adenosine diphosphate + Hydrogen Ion + O-Phosphoethanolamine; enzyme: Choline kinase alpha (CHKA); EC 2.7.1.82
2. Cytidine triphosphate + O-Phosphoethanolamine => CDP-Ethanolamine + Pyrophosphate; enzyme: Ethanolamine-phosphate cytidylyltransferase (PCYT2); EC 2.7.7.14
3. CDP-Ethanolamine + DG(11M5/11M5/0:0) => Cytidine monophosphate + PE(11M5/11M5); enzyme: Choline/ethanolaminephosphotransferase 1 (CEPT1)
4. PE(11M5/11M5) + S-Adenosylmethionine => S-Adenosylhomocysteine + PE-NMe(11M5/11M5); enzyme: Phosphatidylethanolamine N-methyltransferase (PEMT)
5. PE-NMe(11M5/11M5) + S-Adenosylmethionine => S-Adenosylhomocysteine + PE-NMe2(11M5/11M5); enzyme: Phosphatidylethanolamine N-methyltransferase (PEMT); EC 2.1.1.71
6. PE-NMe2(11M5/11M5) + S-Adenosylmethionine => S-Adenosylhomocysteine + PC(11M5/11M5); enzyme: Phosphatidylethanolamine N-methyltransferase (PEMT); EC 2.1.1.71
7. Choline + Adenosine triphosphate => Adenosine diphosphate + Phosphorylcholine; enzyme: Choline kinase alpha (CHKA)
8. Cytidine triphosphate + Phosphorylcholine => CDP-Choline + Pyrophosphate; enzyme: Choline-phosphate cytidylyltransferase A (PCYT1A); EC 2.7.7.15
9. CDP-Choline + DG(11M5/11M5/0:0) => Cytidine monophosphate + Hydrogen Ion + PC(11M5/11M5); enzyme: Choline/ethanolaminephosphotransferase 1 (CEPT1)
10. PS(11M5/11M5) => PE(11M5/11M5) + Carbon dioxide; enzyme: Phosphatidylserine decarboxylase proenzyme (PISD)

References:
PMID 19915674, PMID 22791820, PMID 10893425, PMID 24387990, PMID 24387991, PMID 7918629, PMID 9083101, PMID 14702039

Pathway: Phosphatidylcholine Biosynthesis PC(11M5/11M5) (SMP0030301, PW031183)